Reaction catalysed:
- malonate + H(+) = acetate + CO2
Rhea reactions: malonate + H(+) = acetate + CO2 (RHEA:25896)

This is EC 4.1.1.88, biotin-independent malonate decarboxylase.
Other names: malonate carboxy-lyase (biotin-independent); malonate decarboxylase; MDC
Class: Lyases (EC 4.-.-.-) > Carbon-carbon lyases (EC 4.1.-.-) > Carboxy-lyases (EC 4.1.1.-)
Comments:
- Two types of malonate decarboxylase are currently known, both of which form multienzyme complexes.
- This enzyme is a cytosolic protein that is biotin-independent.
- The other type is a biotin-dependent, Na(+)-translocating enzyme that includes both soluble and membrane-bound components (cf. EC 7.2.4.4).
- As free malonate is chemically rather inert, it has to be activated prior to decarboxylation.
- In both enzymes, this is achieved by exchanging malonate with an acetyl group bound to an acyl-carrier protiein (ACP), to form malonyl-ACP and acetate, with subsequent decarboxylation regenerating the acetyl-ACP.
- The ACP subunit of both enzymes differs from that found in fatty-acid biosynthesis by having phosphopantethine attached to a serine side-chain as 2'-(5-triphosphoribosyl)-3'-dephospho-CoA rather than as phosphopantetheine 4'-phosphate.
- The individual enzymes involved in carrying out the reaction of this enzyme complex are EC 2.3.1.187, EC 2.3.1.39 and EC 4.1.1.87.
- The carboxy group is lost with retention of configuration.
